Biology of the von Hippel-Lindau/hypoxia-inducible factor (VHL-HIF) axis in the setting of hypoxia or a mutation or aberration of the VHL gene product
Rationale for targeted therapies and potential role of pazopanib in advanced renal cell carcinoma. Peter E Clark. Biologics. 2010;4:187-197. PMC2921256, Figure 1

Biology of the von Hippel-Lindau/hypoxia-inducible factor (VHL-HIF) axis in the setting of hypoxia or a mutation or aberration of the VHL gene product. In normoxic conditions, HIFα is hydroxylated on specific proline residues by prolyl-hydroxylases. VHL acts as the sensor for these hydroxylated proline residues as part of the VHL-E3 ubiquitin ligase. This polyubiquitinates HIFα and marks it for degradation by the proteasome. In hypoxic conditions (or in the presence of aberrant VHL), HIFα is allowed to accumulate in the cell. It associates with HIFβ and this complex translocates to the nucleus and acts as a transcription factor binding to hypoxia response elements and upregulating oxygen-sensitive genes. These HIF-responsive genes include vascular endothelial growth factor (VEGF), platelet-derived growth factor (PDGF), transforming growth factor alpha (TGFα), glucose transporter-1 (GLUT1), carbonic anhydrase IX (CA-IX), erythropoietin (EPO), and others. Examples of selected receptors are given, including VEGF receptor (VEGFR), PDGF receptor (PDGFR), and the receptor for TNFα and epidermal growth factor receptor (EGFR). Shown is the downstream signaling for one of these receptors, VEGFR, including through the PI3 kinase (PI3K)/AKT/mTOR, p38 MAP kinase (p38MAPK), and RAS/RAF/MEK/ERK pathways. Examples of agents (including pazopanib) that impact on this cascade are given, and where they act on the pathway is shown.

Candidate Homo sapiens genes, from OCR of the figure and alias matching: VHL, MTOR, EPO, BNIP3, TGFA, EGFR
